MNXR164072: mannosyl-N-acetyl-alpha-D-glucosaminyl-diphospho-ditrans,octacis-undecaprenol 3-alpha-mannosyltransferase

Reaction: GDP + H(+) + alpha-D-Man-(1->3)-alpha-D-Man-(1->3)-alpha-D-GlcNAc-PP-Und = GDP-alpha-D-mannose + alpha-D-mannosyl-(1->3)-N-acetyl-alpha-D-glucosaminyl-di-trans,octa-cis-undecaprenyl diphosphate
Mass and charge balanced.
EC numbers: 2.4.1.349 (mannosyl-N-acetyl-alpha-D-glucosaminyl-diphospho-ditrans,octacis-undecaprenol 3-alpha-mannosyltransferase)

The same reaction in each source database:
- MetaCyc RXN-18772: GDP-alpha-D-mannose + alpha-D-Man-(1->3)-alpha-D-GlcNAc-PP-undecaprenol => alpha-D-Man-(1->3)-alpha-D-Man-(1->3)-alpha-D-GlcNAc-PP-Und + GDP + H+
- ModelSEED rxn42607: GDP-mannose + Man-GlcNAc-PP-undecaprenol = GDP + Man2-GlcNAc-PP-undecaprenol
